PPP2R3B: pathway-derived functional interactions
Reactome functional interaction network. Organism: Homo sapiens.

PPP2R3B acts on [activation, catalysis] RB1.
PPP2R3B is functionally linked, without direction, to [same complex] PPP2CA.